Automatic matches of the figure's words to Homo sapiens gene names (unchecked): ANGPTL4, CELSR2, MAPK1

Caption: Map showing relationship between genes positively correlated with plasma estradiol superimposed on Ingenuity map. Pathway analysis was carried out on 98 positively correlated genes (P < .005), and functional annotation revealed a network of 29 genes related through known estradiol- and progesterone-related signaling pathways. Genes correlated with plasma estradiol are shown in red, and the intensity of red coloration reflects the degree of correlation.
Paper: Relationship Between Plasma Estradiol Levels and Estrogen-Responsive Gene Expression in Estrogen Receptor–Positive Breast Cancer in Postmenopausal Women. Anita K. Dunbier, et al. J Clin Oncol. 2010 Mar 1;28(7):1161-1167. PMC2834467, F2
Pathway figure: Map showing relationship between genes positively correlated with plasma estradiol superimposed on Ingenuity map
